Vitamin B12 coenzyme function
The Role of Vitamin B12 in the Management and Optimization of Treatment in Patients With Degenerative Cervical Myelopathy. Aria Nouri, et al. Global Spine J. 2019 May;9(3):331-337. PMC6542160, F1

Vitamin B12 coenzyme function. B12 acts as a coenzyme in the conversion of homocysteine to methionine in the cytosol, and the conversion of methylmalonyl-CoA to succinyl-CoA in the mitochondrion. The cytoplasmic reaction requires folate, as the methyl group that is added to homocysteine is removed from 5-methyl tetrahydrofolate. Tetrahydrofolate is a precursor in the synthetic pathway for purines and pyrimidines, while succinyl-CoA enters the Krebs cycle and is important for lipid and carbohydrate synthesis. Reprinted with permission from Springer: Nature Reviews Gastroenterology and Hepatology (Nielsen et al).

Possible Homo sapiens genes, matched automatically to the figure's text: TH
